CadR-PbrR regulon
Mannheimia succiniciproducens MBEL55E, RegPrecise 3

Biological process: Lead resistance; Cadmium resistance
Effector: Lead ion, (Pb2+); Cadmium, ion (Cd2+)
Regulator family: MerR
Regulator locus tag: MS1433
Regulog: CadR-PbrR - Pasteurellales
Regulator type: Transcription factor
Regulation mode: activator
Size: 1 genes in 1 operons
Method: comparative genomics reconstruction; positions are relative to the first gene's start codon

Regulated operons:
- czcD. Site: AGTCTGTAGTAGCTACGGAGT at -77 (score 5.3). Genes: czcD (MS1434): Co/Zn/Cd efflux protein.
